Organism: Homo sapiens
Category: Metabolite Pathway / Disease

Summary:
Glycogen storage disease type III, which is also known as GSD III or Cori disease, is a rare inherited inborn error of metabolism (IEM). GSD-III has an incidence of about 1 in 100 000. The incidence of GSD-III is higher in North African Jews (1 in 5 400), Faroese (1 in 3 100) and the Inuit population in Nunavik, Canada (1 in 2 500). GSDIII is an autosomal recessive metabolic disorder characterized a deficiency in glycogen debranching enzymes, specifically the enzyme amylo-1,6 glucosidase. GSD III causes a buildup of a complex sugar called glycogen in the body's cells. The accumulated glycogen is structurally abnormal and impairs the function of certain organs and tissues, especially the liver and muscles. GSD III typically presents during infancy with hypoglycemia and failure to thrive. Clinical examination usually reveals hepatomegaly. Muscular disease, including hypotonia and cardiomyopathy, usually occurs later in life. GSD III is divided into the types IIIa, IIIb, IIIc, and IIId, which are distinguished by their pattern of signs and symptoms. GSD types IIIa and IIIc affect primarily the liver and muscles. This is in direct contrast to GSD types IIIb and IIId which affect only the liver. Differentiating between the types of GSD III which affect the same tissue is extremely challenging. Out of all the GSD types, IIIa and IIIb are the condition's most common forms. Treatment for glycogen storage disease type III may involve a high-protein diet, in order to facilitate gluconeogenesis.

Proteins:
Glucose 1,6-bisphosphate synthase (PGM2L1, Q6PCE3); Sucrase-isomaltase, intestinal (SI, P14410); UDP-glucuronosyltransferase 2B11 (UGT2B11, O75310); Glycogen debranching enzyme (AGL, P35573); Glycogen phosphorylase, liver form (PYGL, P06737); Beta-glucuronidase (GUSB, P08236); Hexokinase-2 (HK2, P52789); Glucokinase (GCK, P35557); Glucose-6-phosphate isomerase (GPI, P06744); Alpha-amylase 1 (AMY1A, P04745); UDP-glucose 6-dehydrogenase (UGDH, O60701); 1,4-alpha-glucan-branching enzyme (GBE1, Q04446); UTP--glucose-1-phosphate uridylyltransferase (UGP2, Q16851); Maltase-glucoamylase, intestinal (MGAM, O43451); Glycogen [starch] synthase, liver (GYS2, P54840); Phosphoglucomutase-1 (PGM1, P36871)

Metabolites:
3-Phosphoglyceric acid; Adenosine diphosphate; Adenosine triphosphate; Alcohol; Amylose; D-Fructose; D-Glucuronic acid; D-Maltose; Dextrin; Glucose 1-phosphate; Glucose 6-phosphate; Glyceric acid 1,3-biphosphate; Glycogen; Isovalerylglucuronide; NAD; NADH; Phosphate; Pyrophosphate; Sucrose; Uridine 5'-diphosphate; Uridine diphosphate glucose; Uridine diphosphate glucuronic acid; Uridine triphosphate; Water; α-D-Glucose; α-D-Glucose 1,6-bisphosphate; β-D-Fructose 6-phosphate

Reactions and transport:
1. Transport: D-Maltose [Extracellular Space] => D-Maltose [Cytosol]
2. D-Maltose => 2 α-D-Glucose; enzyme: Glycogen debranching enzyme (AGL); in Cytosol
3. Transport: α-D-Glucose [Extracellular Space] => α-D-Glucose [Cytosol]
4. 4 α-D-Glucose => Glycogen; enzyme: Maltase-glucoamylase, intestinal (MGAM); in Extracellular Space
5. Transport: Glycogen [Extracellular Space] => Glycogen [Cytosol]
6. Phosphate + Glycogen => Amylose + Glucose 1-phosphate; enzyme: Glycogen phosphorylase, liver form (PYGL); EC 2.4.1.1; in Cytosol
7. Glucose 1-phosphate + Glyceric acid 1,3-biphosphate => α-D-Glucose 1,6-bisphosphate + 3-Phosphoglyceric acid; enzyme: Glucose 1,6-bisphosphate synthase (PGM2L1); EC 2.7.1.106; in Cytosol
8. Amylose => Glycogen; enzyme: 1,4-alpha-glucan-branching enzyme (GBE1); EC 2.4.1.18; in Cytosol
9. Glycogen => Dextrin; enzyme: Alpha-amylase 1 (AMY1A); EC 3.2.1.1; in Extracellular Space
10. Dextrin => 3 α-D-Glucose; enzyme: Maltase-glucoamylase, intestinal (MGAM); in Extracellular Space
11. Adenosine triphosphate + α-D-Glucose => Glucose 6-phosphate + Adenosine diphosphate; enzyme: Glucokinase (GCK); EC 2.7.1.2; in Cytosol
12. 4 Amylose => Glycogen + 2 α-D-Glucose; enzyme: Glycogen debranching enzyme (AGL); in Cytosol
13. Glucose 1-phosphate + Uridine triphosphate => Pyrophosphate + Uridine diphosphate glucose; enzyme: UTP--glucose-1-phosphate uridylyltransferase (UGP2); EC 2.7.7.9; in Cytosol
14. Uridine diphosphate glucose => Glucose 1-phosphate; enzyme: Phosphoglucomutase-1 (PGM1); EC 5.4.2.2; in Cell Membrane
15. Glucose 1-phosphate <=> Glucose 6-phosphate; enzyme: Phosphoglucomutase-1 (PGM1); EC 5.4.2.2; in Cytosol
16. Uridine diphosphate glucose => Amylose + Uridine 5'-diphosphate; enzyme: Glycogen [starch] synthase, liver (GYS2); EC 2.4.1.11; in Cytosol
17. 2 NAD + Uridine diphosphate glucose + Water => 2 NADH + Uridine diphosphate glucuronic acid; enzyme: UDP-glucose 6-dehydrogenase (UGDH); EC 1.1.1.22; in Cytosol
18. Uridine diphosphate glucuronic acid => Isovalerylglucuronide + Uridine 5'-diphosphate; enzyme: UDP-glucuronosyltransferase 2B11 (UGT2B11); EC 2.4.1.17; in Endoplasmic Reticulum
19. Water + Isovalerylglucuronide => D-Glucuronic acid + Alcohol; enzyme: Beta-glucuronidase (GUSB); EC 3.2.1.31; in Lysosome
20. D-Maltose => 2 α-D-Glucose; enzyme: Maltase-glucoamylase, intestinal (MGAM); in Cytosol
21. Sucrose + Water => D-Fructose + α-D-Glucose; enzyme: Sucrase-isomaltase, intestinal (SI); in Cytosol
22. Transport: D-Fructose [Extracellular Space] => D-Fructose [Cytosol]
23. D-Fructose + Adenosine triphosphate => Adenosine diphosphate + β-D-Fructose 6-phosphate; enzyme: Hexokinase-2 (HK2); EC 2.7.1.1; in Cytosol
24. β-D-Fructose 6-phosphate <=> Glucose 6-phosphate; enzyme: Glucose-6-phosphate isomerase (GPI); EC 5.3.1.9; in Cytosol

Linked pathways:
Glycolysis (SMP0000040) via Glucose 6-phosphate; Gluconeogenesis (SMP0000128) via Glucose 6-phosphate

References:
PMID 4316112, PMID 22248338, PMID 23185017, PMID 8250948, PMID 8786021, PMID 2387591, PMID 10727272, PMID 14702039, PMID 1354840, PMID 1871135, PMID 1511800, PMID 16329100, PMID 1353958

Pathway: Glycogenosis, Type III. Cori Disease, Debrancher Glycogenosis (SMP0000553, PW000529)